ZDB-PUB-170411-4 acvr1l
GO-CAM causal activity model. Organism: Danio rerio.

Activities:
1. activity of acvr1l [mutant phenotype: PMID 28394244]
   is causally upstream of or within ossification [mutant phenotype: PMID 28394244]

Gene products: acvr1l